ERBB4-ERRB4 signaling pathway 3 (Mouse)
GO-CAM causal activity model. Organism: Mus musculus.
Sourced From: R-HSA-1236394 and R-HSA-1250220
Gene products: Erbb4, Nrg3

Activities in causal order:
1. receptor ligand activity, enabled by Nrg3 [physical interaction: PMID 12466964, PMID 9275162]
   occurs in: extracellular region [PMID 12466964, PMID 9275162]
   part of: ERBB4-ERBB4 signaling pathway [PMID 12466964, PMID 9275162]
   directly positively regulates (+) step 2 (Erbb4 neuregulin receptor activity) [physical interaction, sequence orthology: PMID 12466964, PMID 9275162]

2. neuregulin receptor activity, enabled by Erbb4 [sequence orthology: PMID 9275162]
   occurs in: plasma membrane [PMID 19793984, PMID 9275162]
   part of: ERBB4-ERBB4 signaling pathway [PMID 9275162]